UDP-2-acetamido-2,6-dideoxy-alpha-D-xylo-4-hexulose (cpd24062) in ModelSEED biochemistry

formula C17H23N3O16P2, charge -2, mass 591.0; SMILES CC(=O)N[C@H]1[C@@H](OP(=O)([O-])OP(=O)([O-])OC[C@H]2O[C@@H](n3ccc(=O)[nH]c3=O)[C@H](O)[C@@H]2O)O[C@H](C)C(=O)[C@@H]1O; InChIKey XBILTLYIKDPORV-HZUXRPHDSA-L

Synonyms: uridine 5'-[3-(2-acetamido-2-deoxy--D-xylo-hexopyranosyl-4-ulose) dihydrogen diphosphate]; uridine 5'-[3-(2-acetamido-2-deoxy-alpha-D-xylo-hexopyranosyl-4-ulose) diphosphate]

MetaCyc CPD-13847; ChEBI 62375

Formed in:
- 2-Oxoglutarate + UDP-4-amino-4,6-dideoxy-alpha-D-N-acetyl-D-glucosamine <=> L-Glutamate + UDP-2-acetamido-2,6-dideoxy-alpha-D-xylo-4-hexulose (rxn23192, EC 2.6.1.34, 2.6.1.91)
- UDP-2-acetamido-4-dehydro-2,6-dideoxyglucose <=> UDP-2-acetamido-2,6-dideoxy-alpha-D-xylo-4-hexulose (rxn23519)
- NAD-P-OR-NOP + UDP-N-acetyl-alpha-D-fucosamine <=> H+ + UDP-2-acetamido-2,6-dideoxy-alpha-D-xylo-4-hexulose + NADH-P-OR-NOP (rxn41689)
- UDP-N-acetylglucosamine => H2O + UDP-2-acetamido-2,6-dideoxy-alpha-D-xylo-4-hexulose (rxn44148, EC 4.2.1.135)
- NAD-P-OR-NOP + UDP-6-deoxy-N- acetylglucosamine <=> H+ + UDP-2-acetamido-2,6-dideoxy-alpha-D-xylo-4-hexulose + NADH-P-OR-NOP (rxn44601)
- 2-Oxoglutarate + UDP-2-acetamido-4-amino-2,4,6-trideoxy-alpha-D-galactose <=> L-Glutamate + UDP-2-acetamido-2,6-dideoxy-alpha-D-xylo-4-hexulose (rxn47159)
- NADP + UDP-6-deoxy-N- acetylglucosamine <=> NADPH + H+ + UDP-2-acetamido-2,6-dideoxy-alpha-D-xylo-4-hexulose (rxn56549)
- NAD + UDP-6-deoxy-N- acetylglucosamine <=> NADH + H+ + UDP-2-acetamido-2,6-dideoxy-alpha-D-xylo-4-hexulose (rxn56550)
Consumed in:
- UDP-2-acetamido-2,6-dideoxy-alpha-D-xylo-4-hexulose <=> UDP-2-acetamido-2,6-dideoxy-beta-L-arabino-hexos-4-ulose (rxn48438)